EC 1.14.12.9: 4-chlorophenylacetate 3,4-dioxygenase (BRENDA)
Class: Oxidoreductases > Acting on paired donors, with incorporation or reduction of molecular oxygen > With NADH or NADPH as one donor, and incorporation of two atoms of oxygen into the other donor
Synonyms: EC 1.13.99.4, oxygenase, 4-chlorophenylacetate 3,4-di-
KEGG pathways: Microbial metabolism in diverse environments; Tyrosine metabolism
BRENDA pathways: 4-hydroxyphenylacetate degradation

Protein:
- Pseudomonas sp., Pseudomonas sp. CBS 3 [Markus 1986, Schweizer 1987]

Substrates and products:
- not active as substrate: benzoate, substituted analogues of benzoate, 2-chlorophenylacetate, antipyrin, 4-chlorocinnamate; Pseudomonas sp., Pseudomonas sp. CBS 3 [Markus 1986]
- the reductase component reduces several redox compounds: 2,6-dichlorophenylindophenol, potassium hexacyanoferrate III, cytochrome c, methylene blue and nitro blue tetrazolium; Pseudomonas sp., Pseudomonas sp. CBS 3 [Schweizer 1987]
- 3-chlorophenylacetate + NADH + O2 + H2O -> 3,4-dihydroxyphenylacetate + Cl- + NAD+ (10% of the activity of 4-chlorophenylacetate); Pseudomonas sp., Pseudomonas sp. CBS 3 [Markus 1986]
- 4-bromophenylacetate + NADH + O2 + H2O -> 3,4-dihydroxyphenylacetate + Br- + NAD+ (102% of the activity of 4-chlorophenylacetate); Pseudomonas sp., Pseudomonas sp. CBS 3 [Markus 1986]
- 4-chlorophenylacetate + ferrocytochrome c + H+ + O2 <=> 3,4-dihydroxyphenylacetate + chloride + ferricytochrome c; Pseudomonas sp., Pseudomonas sp. CBS 3 [Schweizer 1987]
- 4-chlorophenylacetate + NADH + O2 + H2O -> 3,4-dihydroxyphenylacetate + Cl- + NAD(P)+; Pseudomonas sp., Pseudomonas sp. CBS 3 [Markus 1986, Schweizer 1987]
- 4-chlorophenylacetate + reduced 2,6-dichlorophenolindophenol + O2 <=> 3,4-dihydroxyphenylacetate + chloride + oxidized 2,6-dichlorophenolindophenol; Pseudomonas sp., Pseudomonas sp. CBS 3 [Schweizer 1987]
- 4-fluorophenylacetate + NADH + O2 + H2O -> 3,4-dihydroxyphenylacetate + F- + NAD+ (30% of the activity of 4-chlorophenylacetate); Pseudomonas sp., Pseudomonas sp. CBS 3 [Markus 1986]
- 4-hydroxyphenylacetate + NADH + O2 + H2O -> 3,4-dihydroxyphenylacetate + OH- + NAD+ (4% of the activity of 4-chlorophenylacetate); Pseudomonas sp. [Markus 1986]
- phenylacetate + NADH + O2 + H2O -> ? (6% of the activity of 4-chlorophenylacetate); Pseudomonas sp. [Markus 1986]

Cofactors:
- FMN (flavoprotein, contains 1 mol of FMN per mol of reductase, no increase of activity by addition of exogenous FMN); Pseudomonas sp. [Schweizer 1987]
- NADH; Pseudomonas sp. [Markus 1986, Schweizer 1987]
- NADPH (30% as effective as NADH); Pseudomonas sp. [Schweizer 1987]

Metals and ions:
- Iron (component A is an iron-sulfur protein, contains 1.6-1.8 mol of iron per subunit and 1.6-1.9 mol of acid-labile sulfide); Pseudomonas sp. [Markus 1986]
- Iron (reductase component contains an iron-sulfur cluster of the [2Fe-2S]-type, contains 2.1 mol of iron and 1.7 mol of acid-labile sulfide per mol of reductase); Pseudomonas sp. [Schweizer 1987]

Inhibitors (-):
- 1,10-phenanthroline (1 mM, 34% inhibition); Pseudomonas sp. [Schweizer 1987]
- EDTA (1 mM, 32% inhibition); Pseudomonas sp. [Schweizer 1987]
- iodoacetate (0.01 mM, 77% inhibition); Pseudomonas sp. [Schweizer 1987]
- KCN (1 mM, 52% inhibition); Pseudomonas sp. [Schweizer 1987]
- NEM (1 mM, 38% inhibition); Pseudomonas sp. [Schweizer 1987]
- NH4+ (inhibition of activity of reductase component); Pseudomonas sp. [Schweizer 1987]
- PCMB (0.005 mM, complete inhibition); Pseudomonas sp. [Schweizer 1987]

KM:
- 0.0023 mM for ferrocytochrome c; Pseudomonas sp. [Schweizer 1987]
- 0.0063 mM for reduced 2,6-dichlorophenolindophenol; Pseudomonas sp. [Schweizer 1987]
- 0.032 mM for NADH; Pseudomonas sp. [Schweizer 1987]

Specific activity:
- 0.144 µmol/min/mg (dioxygenase component of of 4-chlorophenylacetate 3,4-dioxygenase); Pseudomonas sp. [Markus 1986]
- 30 µmol/min/mg (reductase component of of 4-chlorophenylacetate 3,4-dioxygenase); Pseudomonas sp. [Schweizer 1987]

Subunits:
- the enzyme consists of two components, a monomeric reductase and a trimeric dioxygenase; Pseudomonas sp. [Markus 1986, Schweizer 1987]
- monomer (1 * 35000, reductase component of of 4-chlorophenylacetate 3,4-dioxygenase, SDS-PAGE); Pseudomonas sp. [Schweizer 1987]
- trimer (3 * 46000-52000, dioxygenase component of of 4-chlorophenylacetate 3,4-dioxygenase, SDS-PAGE); Pseudomonas sp. [Markus 1986]

Molecular weight:
- 140000 Da (dioxygenase component of 4-chlorophenylacetate 3,4-dioxygenase, gel filtration); Pseudomonas sp. [Markus 1986]
- 144000 Da (dioxygenase component of 4-chlorophenylacetate 3,4-dioxygenase, ultracentrifugation); Pseudomonas sp. [Markus 1986]
- 35000 Da (reductase component of 4-chlorophenylacetate 3,4-dioxygenase, gel filtration); Pseudomonas sp. [Schweizer 1987]

pH optimum:
- 7-7.5; Pseudomonas sp. [Schweizer 1987]

pH stability:
- 6-7.5 (4°C, 10 days, 50% loss of activity); Pseudomonas sp. [Schweizer 1987]

Thermal stability:
- 45 °C (3 min, 50% loss of activity); Pseudomonas sp. [Schweizer 1987]
- 55 °C (90-100% loss of activity); Pseudomonas sp. [Schweizer 1987]

Stability:
- 75% loss of activity after 16 h dialysis; Pseudomonas sp. [Schweizer 1987]

Storage:
- 4°C, 20 mM potassium phosphate buffer, pH 6.0-7.5, 10 days, 50% loss of activity; Pseudomonas sp. [Schweizer 1987]

Oxidation stability:
- reductase component loses activity in presence of molecular oxygen; Pseudomonas sp. [Schweizer 1987]

Purification:
- dioxygenase component; Pseudomonas sp. [Markus 1986]
- reductase component; Pseudomonas sp. [Schweizer 1987]

References:
[Markus 1986] Markus, A.; Krekel, D.; Lingens, F. Purification and some properties of component A of the 4-chlorophenylacetate 3,4-dioxygenase from Pseudomonas species strain CBS (1986), J. Biol. Chem., 261, 12883-12888.
[Schweizer 1987] Schweizer, D.; Markus, A.; Seez, M.; Ruf, H.H.; Lingens, F. Purification and some properties of component B of the 4-chlorophenylacetate 3,4-dioxygenase from Pseudomonas species strain CBS 3 (1987), J. Biol. Chem., 262, 9340-9346.